evx1 (ZFIN:ZDB-GENE-980526-364)
Organism: Danio rerio
Type: Gene Ontology causal activity model

Annotated activities:
- evx1 acts causally upstream of or within ventral spinal cord interneuron specification [genetic interaction: PMID 26896392]
- evx1 acts causally upstream of or within embryonic skeletal joint development [mutant phenotype: PMID 28811310]
- evx1 acts causally upstream of or within fin morphogenesis [mutant phenotype: PMID 21509898]